A KEGG ortholog group

## Reactions catalysed
ATP + Streptomycin <=> ADP + Streptomycin 6-phosphate (R02225)

## Pathways
Streptomycin biosynthesis (map00521)
Metabolic pathways (map01100)
Biosynthesis of secondary metabolites (map01110)

## Functional classification
KEGG Orthology (KO) > Brite Hierarchies > Protein families: signaling and cellular processes > Antimicrobial resistance genes
Enzymes > 2. Transferases > 2.7  Transferring phosphorus-containing groups > 2.7.1  Phosphotransferases with an alcohol group as acceptor > 2.7.1.72  this ortholog
Antimicrobial resistance genes > Gene variants > Aminoglycoside resistance genes > O-Phosphotransferases

This ortholog is streptomycin 6-kinase.
KEGG ortholog K12570
Symbol: aphD, strA
EC: 2.7.1.72

## Cross-references
GO: 0050300

## References
Shaw KJ et al. Molecular genetics of aminoglycoside resistance genes and familial relationships of the aminoglycoside-modifying enzymes. Microbiol Rev 57:138-63 (1993) PMID:8385262
Ohnuki T et al. Self-cloning in Streptomyces griseus of an str gene cluster for streptomycin biosynthesis and streptomycin resistance. J Bacteriol 164:85-94 (1985) PMID:2995326
